Transport, Endoplasmic Reticular in Saccharomyces cerevisiae S288C
Subsystem of iND750, a genome-scale metabolic model of Saccharomyces cerevisiae S288C. It holds 10 reactions.

- 6-phospho-D-glucono-1,5-lactone [cytosol] <-> 6-phospho-D-glucono-1,5-lactone [endoplasmic reticulum]. 6 phospho D glucono 1 5 lactone endoplasmic reticular transport via diffusion, no gene assigned.
- Mannan [cytosol] <-> Mannan [endoplasmic reticulum]. Mannan endoplasmic reticulum transport via diffusion, no gene assigned.
- O2 [cytosol] <-> O2 [endoplasmic reticulum]. O2  transport  endoplasmic reticulum, no gene assigned.
- S Squalene 2 3 epoxide [endoplasmic reticulum] <-> S Squalene 2 3 epoxide [cytosol]. Squalene 2 3 epoxide endoplamic reticular transport, no gene assigned.
- Squalene [cytosol] <-> Squalene [endoplasmic reticulum]. Squalene endoplamic reticular transport, no gene assigned.
- Dolichol phosphate [cytosol] + H+ [cytosol] <-> Dolichol phosphate [endoplasmic reticulum] + H+ [endoplasmic reticulum]. Dolichol phosphate endoplasmic reticular transport via proton symport, no gene assigned.
- Ergosterol [endoplasmic reticulum] <-> Ergosterol [cytosol]. Ergosterol endoplasmic reticular transport, no gene assigned.
- Ergosta 5 7 22 24 28 tetraen 3beta ol [cytosol] <-> Ergosta 5 7 22 24 28 tetraen 3beta ol [endoplasmic reticulum]. Ergosta 5 6 22 24  28  tetraen 3beta ol endoplamic reticular transport, no gene assigned.
- D-Glucose 6-phosphate [cytosol] <-> D-Glucose 6-phosphate [endoplasmic reticulum]. Glucose 6 phosphate endoplasmic reticular transport via diffusion, no gene assigned.
- H2O [cytosol] <-> H2O [endoplasmic reticulum]. H2O endoplasmic reticulum transport, no gene assigned.